A mathematical model


Rules and equations
- d(phi_I)/dt = alpha * K_T + k1 * k2 * phi_I * (1 - (k3 * (phi_I + phi_R) + k5 * F + k6 * C)) - d1 * phi_I
- d(phi_R)/dt = (1 - alpha) * K_T + k1 * k2 * phi_R * (1 - (k3 * (phi_I + phi_R) + k5 * F + k6 * C)) - d1 * phi_R
- d(T)/dt = k4 * phi_I + k7 * F - d2 * T
- d(P)/dt = k8 * (phi_I + phi_R) + k9 * F - d3 * P
- d(F)/dt = M_P + k10 * F * (1 - (k3 * (phi_I + phi_R) + k5 * F + k6 * C)) - d4 * F
- d(C)/dt = k11 * F * f_T * g_C - d5 * F * C
- d(H)/dt = k12 * F - d6 * H
- K_T = tau1_K_T * T^3 + tau2_K_T * T^2 + tau3_K_T * T + tau4_K_T
- M_P = tau1_M_P * P^3 + tau2_M_P * P^2 + tau3_M_P * P + tau4_M_P
- f_T = tau1_f_T * T^3 + tau2_f_T * T^2 + tau3_f_T * T + tau4_f_T
- g_C = tau1_g_C * C^3 + tau2_g_C * C^2 + tau3_g_C * C + tau4_g_C
- alpha = -0.197 * log10(H) + 0.4407

Parameters
time_environment (time) day; phi_I = 200 cells per mm3; phi_R = 200 cells per mm3; T = 6 pg per mm3; P = 2 pg per mm3; F = 50 cells per mm3; C = 10 microg per mm3; H = 0.01 microg per mm3; tau1_K_T (tau1) = -2.47 mm6 cells per pg3 day; tau2_K_T (tau2) = 21.94 mm3 cells per pg2 day; tau3_K_T (tau3) = 6.41 cells per pg per day; tau4_K_T (tau4) = 1.75 cells per mm3 per day
tau1_M_P (tau1) = 15.333 mm6 cells per pg3 day; tau2_M_P (tau2) = -167.21 mm3 cells per pg2 day; tau3_M_P (tau3) = 452.38 cells per pg per day; tau4_M_P (tau4) = 2.6593 cells per mm3 per day; tau1_f_T (tau1) = 0.0092 mm9 per pg3; tau2_f_T (tau2) = -0.1552 mm6 per pg2; tau3_f_T (tau3) = 0.6279 mm3 per pg; tau4_f_T (tau4) = 0.2527; tau1_g_C (tau1) = -4.33e-10 mm9 per microg3; tau2_g_C (tau2) = 9e-07 mm6 per microg2; tau3_g_C (tau3) = -0.00055 mm3 per microg; tau4_g_C (tau4) = 0.13
k1 = 0.05; k2 = 0.693 per day; k3 = 0.002 mm3 per cells; k4 = 0.07 pg per cells per day; k5 = 0.0025 mm3 per cells; k6 = 0.0004 mm3 per microg; k7 = 0.004 pg per cells per day; k8 = 0.015 pg per cells per day; k9 = 0.0015 pg per cells per day; k10 = 0.924 per day; k11 = 20 microg per cells per day; k12 = 0.01 microg per cells per day
d1 = 0.2 per day; d2 = 9.1 per day; d3 = 4 per day; d4 = 1 per day; d5 = 1.5e-05 mm3 per cells per day; d6 = 0.7 per day

This is Waugh2006_WoundHealing_Diabetic_ModelA (BioModels MODEL1006230106).

Publication: PMID 17650100

This a model from the article:
Modeling the effects of treating diabetic wounds with engineered skin substitutes.
Waugh HV, Sherratt JA. Wound Repair Regen 2007 Jul-Aug;15(4):556-65 17650100 ,
Abstract:
In this paper, a novel mathematical model of wound healing in both normal and diabetic cases is presented, focusing upon the effects of adding two currently available commercial engineered skin substitute therapies to the wound (Apligraf) and Dermagraft). Our work extends a previously developed model, which considers inflammatory and repair macrophage dynamics in normal and diabetic wound healing. Here, we extend the model to include equations for platelet-derived growth factor concentration, fibroblast density, collagen density, and hyaluronan concentration. This enables us to examine the variation of these components in both normal and diabetic wound healing cases, and to model the treatment protocols of these therapies. Within the context of our model, we find that the key component to successful healing in diabetic wounds is hyaluronan and that the therapies work by increasing the amount of hyaluronan available in the wound environment. The time-to-healing results correlate with those observed in clinical trials and the model goes some way to establishing an understanding of why diabetic wounds do not heal, and how these treatments affect the diabetic wound environment to promote wound closure.
This model was taken from the CellML repository and automatically converted to SBML.
The original model was: Waugh HV, Sherratt JA. (2007) - version=1.0
The original CellML model was created by:
Catherine Lloyd
The University of Auckland